HNMT (Homo sapiens): relations recorded in KEGG
These relations were computed from reaction records, so a cited paper may support only one of the underlying steps.

HNMT catalyses a step that follows the step catalysed by AMD1; ASMT; BHMT; COMT; COQ3; COQ5; CPOX; GAMT [PMID 2001229, 7943261]; GNMT; INMT; MAT2B [PMID 7943261, 8145732, 9175157, 10514445, 10644686, 11566133 and 2 more]; NNMT; PEMT.
HNMT catalyses a step that precedes the step catalysed by ASMT; BHMT; COMT; COQ3; COQ5; GAMT [PMID 2001229, 7943261]; GNMT; INMT; NNMT; PEMT.